Possible Homo sapiens genes, matched automatically to the figure's text: GTF2H1, SQSTM1, KHDRBS1, NUP62, DCTN4, AKT1, AKT2, AKT3, MTOR

Caption: The proposed model of Digoxigenin-mediated autophagic cell death in HCC cells via the PI3K / AKT / mTOR pathway. Digoxigenin Blockade of the PI3K / AKT / mTOR signaling pathway mainly by binding to mTOR further led to autophagy in HCC cells (of course, Digoxigenin also has a certain ability to bind to PI3K and AKT). Specifically, the up-regulation of autophagy protein LC3B, but the downregulation of P62, increasing autophagic flux, and autophagosomes fuse with lysosomes, leading to HCC cell death
Paper: Digoxigenin activates autophagy in hepatocellular carcinoma cells by regulating the PI3K/AKT/mTOR pathway. Mengqing Ma, et al. Cancer Cell Int. 2024;24(NA). PMC11657738, F7
Pathway figure: Proposed model of Digoxigenin-mediated autophagic cell death in HCC cells via the PI3K / AKT / mTOR pathway
